Possible Homo sapiens genes, matched automatically to the figure's text: RASSF5, MOAP1, MAP1B, MAP1S, MTOR, HDAC6, RHO

Caption: As a tumor-suppressor gene, RASSF1A mainly acts as a crossroad of three intertwined molecular signaling mechanisms including Ras/Rho GTPases, MTs, and Hippo pathway.
Paper: RASSF1A, puppeteer of cellular homeostasis, fights tumorigenesis, and metastasis—an updated review. Fatéméh Dubois, et al. Cell Death Dis. 2019 Dec;10(12):928. PMC6895193, F6
Pathway figure: As a tumor-suppressor gene, RASSF1A mainly acts as a crossroad of three intertwined molecular signaling mechanisms including Ras/Rho GTPases, MTs, and Hippo pathway
